Reaction: dTDP-3-oxo-2,6-dideoxy-D-glucose <=> dTDP-2,6-dideoxy-D-kanosamine
KEGG reaction R08928

Equation
dTDP-3-oxo-2,6-dideoxy-D-glucose <=> dTDP-2,6-dideoxy-D-kanosamine

Compounds
dTDP-3-oxo-2,6-dideoxy-D-glucose (C18029, C16H24N2O14P2)
dTDP-2,6-dideoxy-D-kanosamine (C18030, C16H27N3O13P2)

Substrate-product pairs
dTDP-3-oxo-2,6-dideoxy-D-glucose / dTDP-2,6-dideoxy-D-kanosamine (RC01514)

Pathways
Polyketide sugar unit biosynthesis (map00523)
Metabolic pathways (map01100)
Biosynthesis of secondary metabolites (map01110)
Biosynthesis of nucleotide sugars (map01250)

Modules
dTDP-D-angolosamine biosynthesis (M00803)

Orthologs
dTDP-3-amino-2,3,6-trideoxy-4-keto-D-glucose/dTDP-3-amino-3,4,6-trideoxy-alpha-D-glucose/dTDP-2,6-dideoxy-D-kanosamine transaminase (evaB, megDII, K16436)

Comment
dTDP-deoxyhexose 3-aminotransferase
incomplete reaction (unidentified amino-donor)
